Organism: Homo sapiens

Receptors in cell-cell communication lists:
GRM2 (Metabotropic glutamate receptor 2): listed by Cellinker (via LIANA)
GRM4 (Metabotropic glutamate receptor 4): listed by Cellinker (via LIANA)

Ligand: GNA15
Protein name: Guanine nucleotide-binding protein subunit alpha-15